Phosphonate and phosphinate metabolism in Acinetobacter baumannii AB0057
Subsystem of Curated model of A. baumannii AB0057 (BioModels MODEL2406250011), a genome-scale metabolic model of Acinetobacter baumannii AB0057. It holds 1 reaction and 1 gene.

- (2-Aminoethyl)phosphonate + pyruvate => L-alanine + Phosphonoacetaldehyde in the cytoplasm. 2 aminoethylphosphonate pyruvate transaminase (EC 2.6.1.37), encoded by g.1744.peg.85.